Curated chemical-gene interactions, Comparative Toxicogenomics Database
Organism: Homo sapiens

Interactions in context:
- AOX1 protein affects the metabolism of the compound (PMID 20444863)

Compound: RS 8359 (MeSH C059590)
